A lipid-related gene of Rattus norvegicus (LIPID MAPS Proteome Database).

EC Number: 1.1.1.105
Summary: catalyzes the oxidation of 3alpha-adiol to androsterone in androgen metabolism [RGD, Feb 2006]
Biophysicochemical Properties: Kinetic parameters: KM=0.1 uM for 5-alpha-androstan-3-alpha,17-beta-diol ; KM=0.2 uM for androsterone ; KM=0.5 uM for dihydrotestosterone ; KM=1.1 uM for testosterone ; KM=0.8 uM for estradiol ; KM=3 uM for NAD ; KM=1 mM for NADP ; Vmax=2.5 nmol/min/mg enzyme for 5-alpha-androstan-3-alpha,17- beta-diol ; Vmax=0.1 nmol/min/mg enzyme for androsterone ; Vmax=0.5 nmol/min/mg enzyme for dihydrotestosterone ; Vmax=1.1 nmol/min/mg enzyme for testosterone ; Vmax=2.1 nmol/min/mg enzyme for estradiol ; Note=Vmax was measured using transfected cell lysates.;
Catalytic Activity: 17-beta-estradiol + NAD(P)(+) = estrone + NAD(P)H.
Catalytic Activity: All-trans-retinol-[cellular-retinol-binding- protein] + NAD(+) = all-trans-retinal-[cellular-retinol-binding- protein] + NADH.
Catalytic Activity: Testosterone + NAD(+) = androstenedione + NADH.
Enzyme Regulation: Competitively inhibited by 9-cis-retinoic ancid and 13-cis-retinoic acid
Function: NAD-dependent oxidoreductase with broad substrate specificity that shows both oxidative and reductive activity (in vitro). Has retinol dehydrogenase activity towards all-trans- retinol (in vitro) (By similarity). Has 17-beta-hydroxysteroid dehydrogenase activity towards various steroids (in vitro). Converts 5-alpha-androstan-3-alpha,17-beta-diol to androsterone and estradiol to estrone (in vitro). Has 3-alpha-hydroxysteroid dehydrogenase activity towards androsterone (in vitro)
Induction: Up-regulated by testosterone. Levels are very low in castrated male rats
Similarity: Belongs to the short-chain dehydrogenases/reductases (SDR) family
Subcellular Location: Microsome membrane ; Peripheral membrane protein {ECO:0000250}; Lumenal side . Endoplasmic reticulum membrane ; Peripheral membrane protein {ECO:0000250}; Lumenal side .
Tissue Specificity: Detected in prostate, liver and kidney
KEGG pathways: Metabolic pathways; Retinol metabolism; Steroid hormone biosynthesis
GO function: estradiol 17-beta-dehydrogenase activity (IEA); retinol dehydrogenase activity (IEA); testosterone dehydrogenase (NAD+) activity (TAS)
GO process: androgen metabolic process (TAS)
GO component: endoplasmic reticulum (IEA); membrane (IEA)
Domains: Glucose/ribitol dehydrogenase; NAD(P)-binding domain; Short-chain dehydrogenase/reductase SDR; Short-chain dehydrogenase/reductase, conserved site

The entry described above is Hsd17b6, hydroxysteroid (17-beta) dehydrogenase 6 (Rattus norvegicus).